3-phenylpropanoate degradation in Escherichia coli (strain K12 / MC4100 / BW2952)

Class: Aromatic compound metabolism

Member: 3-phenylpropionate-dihydrodiol/cinnamic acid-dihydrodiol dehydrogenase, gene hcaB (BWG_2305), UniProt C4ZXB6, EC 1.3.1.87
  3-(cis-5,6-dihydroxycyclohexa-1,3-dien-1-yl)propanoate + NAD(+) = 3-(2,3-dihydroxyphenyl)propanoate + NADH + H(+) [RHEA:25062]
  (2E)-3-(cis-5,6-dihydroxycyclohexa-1,3-dien-1-yl)prop-2-enoate + NAD(+) = (2E)-3-(2,3-dihydroxyphenyl)prop-2-enoate + NADH + H(+) [RHEA:25066]
  Evidence for the pathway: by sequence model
Member: 3-phenylpropionate/cinnamic acid dioxygenase ferredoxin--NAD(+) reductase component, gene hcaD (BWG_2306), UniProt C4ZXB7, EC 1.18.1.3
  2 reduced [2Fe-2S]-[ferredoxin] + NAD(+) + H(+) = 2 oxidized [2Fe-2S]-[ferredoxin] + NADH [RHEA:16521]
  Cofactors: FAD
  Function: Part of the multicomponent 3-phenylpropionate dioxygenase, that converts 3-phenylpropionic acid (PP) and cinnamic acid (CI) into 3-phenylpropionate-dihydrodiol (PP-dihydrodiol) and cinnamic acid-dihydrodiol (CI-dihydrodiol), respectively.
  Evidence for the pathway: by sequence model
Member: 3-phenylpropionate/cinnamic acid dioxygenase subunit beta, gene hcaF (BWG_2303), UniProt C4ZXB4, EC 1.14.12.19
  3-phenylpropanoate + NADH + O2 + H(+) = 3-(cis-5,6-dihydroxycyclohexa-1,3-dien-1-yl)propanoate + NAD(+) [RHEA:20357]
  (E)-cinnamate + NADH + O2 + H(+) = (2E)-3-(cis-5,6-dihydroxycyclohexa-1,3-dien-1-yl)prop-2-enoate + NAD(+) [RHEA:25058]
  Evidence for the pathway: by sequence model
Member: Acetaldehyde dehydrogenase, gene mhpF (BWG_0240), UniProt C4ZTB5, EC 1.2.1.10
  acetaldehyde + NAD(+) + CoA = acetyl-CoA + NADH + H(+) [RHEA:23288]
  Function: Catalyzes the conversion of acetaldehyde to acetyl-CoA, using NAD(+) and coenzyme A. Is the final enzyme in the meta-cleavage pathway for the degradation of aromatic compounds.
  Evidence for the pathway: by sequence model
